Pathway figure: Proposed model of estrogen's anti-inflammatory and pro-survival actions in the brain following severe burn injury
Paper: Estrogen treatment following severe burn injury reduces brain inflammation and apoptotic signaling. Joshua W Gatson, et al. J Neuroinflammation. 2009;6:30-30. PMC2774304, F9
Text mining of the figure suggests these Homo sapiens genes: TIPARP, AKT2, MAPK12, CASP3, PARP15, MAPK1, MAPK13, CASP4, MAPK14, MAPK8, PARP8, CASP2, PARP4, PARP14, PARP3, TNKS, PARP1, PARP11, MAPK11, MAPK10, CASP12, CASP1, MAPK3, PARP10, CASP5, CASP14, PARP9, MAPK9, PARP6, CASP6, IL6, AKT3, CASP8, PARP12, AKT1, IL1B, TNKS2, TNF, CASP10, CASP7, CASP9, PARP16, PARP2

Caption: Proposed model of estrogen's anti-inflammatory and pro-survival actions in the brain following severe burn injury. In this study, we propose that following severe burn injury, acute estrogen treatment increases the activity of the anti-apoptotic Akt signaling protein and decreases the activity of pro-apoptotic factors such as caspase-3. Additionally, estrogen decreases PARP cleavage and ultimately decrease the levels of apoptosis (Pathway 1). Following injury, estrogen increases the activity of ERK through a parallel pathway, and subsequently decreases the levels of inflammatory cytokines (Pathway 2).
